Text mining of the figure suggests these Homo sapiens genes: GNGT2, GNG11, GNGT1, GNG8, GNG5, GNG13, GNG10, GNG12, GNG2, GNG4, GNG7, GNG3

Caption: GG, EG, and EE links in the calcium signaling pathway. The gene layout is the same as the layout in the KEGG pathway database. A red line represents a GG link. The two gene pairs with GG links happen to also have EE links ('GG & EE'). A blue line represents an EE link and a green line represents an EG link. A dot at one end of a line is used to represent the exon in an EG link. The KEGG calcium signaling pathway is enriched with EG and EE links with p-values 0.01 and 0.001. However, GG links are not enriched in the pathway, with a p-value of 0.354. Each box represent the corresponding component in the KEGG database: 1, NCX; 2, PMCA; 3, GPCR; 4, SOC; 5, CaV1; 6, ROC; 7, GPCR; 8, PTK; 9, CD38; 10, Gs; 11, Gq; 12, ADCY; 13, PLCδ; 14, PLCβ; 15, PLCγ; 16, PLCε; 17, SPHK; 18, PKA; 19, PLN; 20, SERCA; 21, RYR; 22, IP3R; 23; CALM; 24, VDAC; 15, TnC; 26, MLCK; 27, PHK; 28, CaN; 19, CAMK; 30, NOS; 31, PDE1; 32, FAK2; 33, PKC; 34, PPID. A circle in a box represents a gene in the corresponding component.
Paper: Studying alternative splicing regulatory networks through partial correlation analysis. Liang Chen, et al. Genome Biol. 2009;10(1):R3-R3. PMC2687791, Figure 7
Pathway figure: GG, EG, and EE links in the calcium signaling pathway
